Possible Homo sapiens genes, matched automatically to the figure's text: DNER, MTOR, RHOA, RBPJ, HEY, PIEZO1

Caption: Cell Competition model of Apical Extrusion in Response to Basal Cell Overcrowding [,]. Upregulation and translocation of the stress-response protein Piezo-1 stimulate the release of the sphingosine-1-phosphate (S1P) molecule to adjacent cells. The binding of S1P to its receptor leads to induction of the ROCK pathway, with actin cytoskeleton contraction, cell proliferation in the surrounding cells, and cell extrusion. The cell that delaminates from the basal layer has transiently higher expression of the Notch receptor on the cell surface, and becomes a signal-receiving cell Notch pathway signal-receiving cell. p53 is one of the transcriptional regulators of the Notch precursor protein. High-risk E6 protein interacts with E6AP and targets p53 for proteasome degradation, downregulating the total Notch receptor expression level. Low-risk E6 proteins can inhibit p300 and alter p53-dependent gene transcription. Cutaneous low-risk E6 protein binds with MAML to inhibit Notch-pathway activation. ROCK can also be activated by a non-canonical Notch signalling pathway.
Paper: The Reservoir of Persistent Human Papillomavirus Infection; Strategies for Elimination Using Anti-Viral Therapies. Ke Zheng, et al. Viruses. 2022 Feb;14(2):214. PMC8876702, F2
Pathway figure: Reservoir of Persistent Human Papillomavirus Infection; Strategies for Elimination Using Anti-Viral Therapies
